# HRAS-like suppressor 2 (gene HRASLS2, UniProt Q9NWW9, HMDBP11786, locus 11q12.3)

Organism: Homo sapiens
EC: 2.3.1.-, 3.1.1.32, 3.1.1.4
Specific function: Exhibits PLA1/2 activity, catalyzing the calcium-independent hydrolysis of acyl groups in various phosphotidylcholines (PC) and phosphatidylethanolamine (PE). For most substrates, PLA1 activity is much higher than PLA2 activity. Catalyzes N-acylation of PE using both sn-1 and sn-2 palmitoyl groups of PC as acyl donor. Also catalyzes O-acylation converting lyso-PC into PC.

## Reactions
Phosphatidylcholine + Water = 1-acylglycerophosphocholine + a carboxylate (experimental data)
Phosphatidylcholine + Water = 2-acylglycerophosphocholine + a carboxylate (experimental data)
Phosphatidylcholine + O-Phosphoethanolamine = 1-acylglycerophosphocholine + N-palmitoyl-phosphoethanolamine (experimental data)

## Associated metabolites
Water; O-Phosphoethanolamine; N-palmitoyl-phosphoethanolamine; 1,2-Dihexanoyl-sn-glycero-3-phosphoethanolamine

## Gene Ontology
Biological process: lipid catabolic process
Cellular component: integral to membrane; cytoplasm
Molecular function: transferase activity, transferring acyl groups; hydrolase activity